choline transport protein
KEGG ortholog K19564
Symbol: CTR, HNM1

## Functional classification
KEGG Orthology (KO) > Brite Hierarchies > Protein families: signaling and cellular processes > Transporters
Transporters > Other transporters > Electrochemical potential-driven transporters

## Genes in model organisms
Saccharomyces cerevisiae (budding yeast): HNM1

## Cross-references
COG: COG0531
TC: 2.A.3.4.1

## References
Nikawa J et al. Primary structure of the yeast choline transport gene and regulation of its expression. J Biol Chem 265:15996-6003 (1990) PMID:2203793
